Lysozyme C-2 (gene LYZ2, UniProt Q06283, BMDBP00712, locus 5q23)

Organism: Bos taurus
Type: enzyme
EC: 3.2.1.17
General function: Involved in lysozyme activity
Specific function: Lysozymes have primarily a bacteriolytic function; those in tissues and body fluids are associated with the monocyte-macrophage system and enhance the activity of immunoagents.

Associated metabolites
N-Acetyl-D-glucosamine; Chitin